Drug: Edifoligide sodium (USAN)
KEGG drug D03949
Also called: Edifoligide

Properties:
* Formula: C272H318N106O138P26S26. 26Na
* Exact mass: 9510.4381
* Mol weight: 9516.87

Efficacy:
* Antivaricose

Comment:
* Treatment of autogenous vein grafts to prevent graft failure (oligonucleotide used with a pressure mediated device for ex vivo delivery to vein grafts)

Cross-references:
* CAS: 328538-04-1
* PubChem: 47205936
